Curated chemical-gene interactions, Comparative Toxicogenomics Database
Organism: Periplaneta americana

Effects on cell and tissue processes:
- the compound inhibits the reaction [the compound results in increased acetylcholine receptor signaling pathway], in Neuroendocrine Cells (PMID 28811174)
- the compound results in increased acetylcholine receptor signaling pathway, in Neuroendocrine Cells (PMID 28811174)
- the compound results in increased negative regulation of acetylcholine-gated cation channel activity, in Ganglia, Invertebrate, Neurons, Cells, Cultured (PMID 27514662)
- the compound results in increased positive regulation of cytosolic calcium ion concentration, in Neuroendocrine Cells (PMID 28811174)
- [the compound affects regulation of protein-containing complex assembly] which affects regulation of acetylcholine-gated cation channel activity, in Neuroendocrine Cells (PMID 28811174)
- the compound affects regulation of protein-containing complex assembly, in Neuroendocrine Cells (PMID 28811174)

Compound: imidacloprid (MeSH C082359)
